Hydromorphone
Rattus norvegicus, Comparative Toxicogenomics Database, MeSH D004091

Interactions in context:
- [Hydromorphone binds to and results in increased activity of OPRM1 protein] which results in increased activity of ARRB2 protein (PMID 35449307)
- Hydromorphone binds to and results in increased activity of OPRM1 protein (PMID 35449307, 35477798)
